EC 1.14.11.43: (S)-dichlorprop dioxygenase (2-oxoglutarate)

Reaction catalysed:
- (S)-2-(4-chloro-2-methylphenoxy)propanoate + 2-oxoglutarate + O2 = 2-methyl-4-chlorophenol + pyruvate + succinate + CO2
- (S)-(2,4-dichlorophenoxy)propanoate + 2-oxoglutarate + O2 = 2,4-dichlorophenol + pyruvate + succinate + CO2
Other names: (S)-mecoprop dioxygenase; (S)-phenoxypropionate/alpha-ketoglutarate-dioxygenase; 2-oxoglutarate-dependent (S)-dichlorprop dioxygenase; 2-oxoglutarate-dependent (S)-mecoprop dioxygenase; alpha-ketoglutarate-dependent (S)-dichlorprop dioxygenase
Comments:
- The enzymes from the Gram-negative bacteria Delftia acidovorans MC1 and Sphingomonas herbicidovorans MH are involved in the degradation of the (S)-enantiomer of the phenoxyalkanoic acid herbicides mecoprop and dichlorprop.
Class: Oxidoreductases (EC 1.-.-.-) > Acting on paired donors, with incorporation or reduction of molecular oxygen. The oxygen incorporated need not be derived from O2 (EC 1.14.-.-) > With 2-oxoglutarate as one donor, and incorporation of one atom each of oxygen into both donors (EC 1.14.11.-)
Rhea reactions: (S)-(2,4-dichlorophenoxy)propanoate + 2-oxoglutarate + O2 = 2,4-dichlorophenol + pyruvate + succinate + CO2 (RHEA:37827); (S)-2-(4-chloro-2-methylphenoxy)propanoate + 2-oxoglutarate + O2 = 2-methyl-4-chlorophenol + pyruvate + succinate + CO2 (RHEA:37831)
Cofactors recorded on its proteins: Fe cation (2), L-ascorbate (2)
Pathways recorded on its proteins:
- Xenobiotic degradation; 2-(2,4-dichlorophenoxy)propanoate degradation (2)

Swiss-Prot proteins (2 in 2 organisms):
- Delftia acidovorans (Pseudomonas acidovorans) (Comamonas acidovorans): sdpA (P83309)
- Sphingobium herbicidovorans (strain ATCC 700291 / DSM 11019 / CCUG 56400 / KCTC 2939 / LMG 18315 / NBRC 16415 / MH) (Sphingomonas herbicidovorans): sdpA (Q700X4)
